An enzyme

Reaction:
* 4-(hydroxymethyl)benzenesulfonate + NAD+ = 4-formylbenzenesulfonate + NADH + H+

Reactions in KEGG:
* 4-Sulfobenzyl alcohol + NAD+ <=> 4-Sulfobenzaldehyde + NADH + H+ (R05271)

Substrates:
* 4-(hydroxymethyl)benzenesulfonate; NAD+

Products:
* 4-formylbenzenesulfonate; NADH; H+

Pathways:
* Toluene degradation (map00623)
* Microbial metabolism in diverse environments (map01120)

Name of this enzyme: 4-(hydroxymethyl)benzenesulfonate dehydrogenase
EC 1.1.1.257
Class: Oxidoreductases > Acting on the CH-OH group of donors > With NAD+ or NADP+ as acceptor
Systematic name: 4-(hydroxymethyl)benzenesulfonate:NAD+ oxidoreductase

Comment:
* Involved in the toluene-4-sulfonate degradation pathway in Comamonas testosteroni.

Orthologs:
* 4-(hydroxymethyl)benzenesulfonate dehydrogenase (tsaD1, K19629)

History:
* EC 1.1.1.257 created 2000

References:
* Junker F et al. Degradative pathways for p-toluenecarboxylate and p-toluenesulfonate and their multicomponent oxygenases in Comamonas testosteroni strains PSB-4 and T-2. Microbiology 142 ( Pt 9):2419-27 (1996) PMID:8828208
